FPY1 (SGD:S000004790)
GO-CAM causal activity model. Organism: Saccharomyces cerevisiae S288C.

Annotated activities:
- FPY1 has FAD diphosphatase activity [direct assay: PMID 29902190]
- FPY1 has NADH pyrophosphatase activity [direct assay: PMID 29902190]
- FPY1 acts in flavin-containing compound metabolic process [genetic interaction: PMID 29902190]
Other statements:
- FPY1 (located in cytoplasm) [high throughput direct assay: PMID 14562095]
- FPY1 (located in nucleus) [high throughput direct assay: PMID 14562095]